Pathway: IMP biosynthesis via de novo pathway
Organism: Synechococcus sp. (strain ATCC 27144 / PCC 6301 / SAUG 1402/1) (Anacystis nidulans)

Class: Purine metabolism

Sub-pathway: N(2)-formyl-N(1)-(5-phospho-D-ribosyl)glycinamide from N(1)-(5-phospho-D-ribosyl)glycinamide (formate route)
Step 1 of 1: Formate-dependent phosphoribosylglycinamide formyltransferase, gene purT (syc0935_d), UniProt Q5N3J5, EC 6.3.1.21
  N(1)-(5-phospho-beta-D-ribosyl)glycinamide + formate + ATP => N(2)-formyl-N(1)-(5-phospho-beta-D-ribosyl)glycinamide + ADP + phosphate + H(+) [RHEA:24829]
  Function: Involved in the de novo purine biosynthesis. Catalyzes the transfer of formate to 5-phospho-ribosyl-glycinamide (GAR), producing 5-phospho-ribosyl-N-formylglycinamide (FGAR). Formate is provided by PurU via hydrolysis of 10-formyl-tetrahydrofolate.
  Evidence for the pathway: by sequence model

Sub-pathway: 5-amino-1-(5-phospho-D-ribosyl)imidazole from N(2)-formyl-N(1)-(5-phospho-D-ribosyl)glycinamide
Step 1 of 2: Phosphoribosylformylglycinamidine synthase subunit PurL, gene purL (syc1494_c), UniProt Q5N1Y6, EC 6.3.5.3
  N(2)-formyl-N(1)-(5-phospho-beta-D-ribosyl)glycinamide + L-glutamine + ATP + H2O = 2-formamido-N(1)-(5-O-phospho-beta-D-ribosyl)acetamidine + L-glutamate + ADP + phosphate + H(+) [RHEA:17129]
  Location: Cytoplasm
  Evidence for the pathway: by sequence model
Step 1 of 2: Phosphoribosylformylglycinamidine synthase subunit PurQ, gene purQ (syc0720_c), UniProt Q5N459, EC 6.3.5.3, 3.5.1.2
  N(2)-formyl-N(1)-(5-phospho-beta-D-ribosyl)glycinamide + L-glutamine + ATP + H2O = 2-formamido-N(1)-(5-O-phospho-beta-D-ribosyl)acetamidine + L-glutamate + ADP + phosphate + H(+) [RHEA:17129]
  L-glutamine + H2O = L-glutamate + NH4(+) [RHEA:15889]
  Location: Cytoplasm
  Evidence for the pathway: by sequence model
Step 2 of 2: Phosphoribosylformylglycinamidine cyclo-ligase, gene purM (syc0689_c), UniProt Q5N490, EC 6.3.3.1
  2-formamido-N(1)-(5-O-phospho-beta-D-ribosyl)acetamidine + ATP = 5-amino-1-(5-phospho-beta-D-ribosyl)imidazole + ADP + phosphate + H(+) [RHEA:23032]
  Location: Cytoplasm
  Evidence for the pathway: by sequence model
